L-methionine biosynthesis via salvage pathway in Shewanella piezotolerans (strain WP3 / JCM 13877)

Class: Amino-acid biosynthesis

Sub-pathway: S-methyl-5-thio-alpha-D-ribose 1-phosphate from S-methyl-5'-thioadenosine (hydrolase route)
Step 1 of 2: 5'-methylthioadenosine/S-adenosylhomocysteine nucleosidase, gene mtnN (swp_3830), UniProt B8CQP2, EC 3.2.2.9
  S-adenosyl-L-homocysteine + H2O = S-(5-deoxy-D-ribos-5-yl)-L-homocysteine + adenine [RHEA:17805]
  S-methyl-5'-thioadenosine + H2O = 5-(methylsulfanyl)-D-ribose + adenine [RHEA:13617]
  5'-deoxyadenosine + H2O => 5-deoxy-D-ribose + adenine [RHEA:29859]
  Evidence for the pathway: by sequence model

Sub-pathway: L-methionine from S-methyl-5-thio-alpha-D-ribose 1-phosphate
Step 3 of 6: Enolase-phosphatase E1, gene mtnC (swp_0123), UniProt B8CGX4, EC 3.1.3.77
  5-methylsulfanyl-2,3-dioxopentyl phosphate + H2O = 1,2-dihydroxy-5-(methylsulfanyl)pent-1-en-3-one + phosphate [RHEA:21700]
  Cofactors: Mg(2+)
  Evidence for the pathway: by sequence model
Step 4 of 6: Enolase-phosphatase E1, gene mtnC (swp_0123), UniProt B8CGX4, EC 3.1.3.77
  5-methylsulfanyl-2,3-dioxopentyl phosphate + H2O = 1,2-dihydroxy-5-(methylsulfanyl)pent-1-en-3-one + phosphate [RHEA:21700]
  Cofactors: Mg(2+)
  Function: Bifunctional enzyme that catalyzes the enolization of 2,3-diketo-5-methylthiopentyl-1-phosphate (DK-MTP-1-P) into the intermediate 2-hydroxy-3-keto-5-methylthiopentenyl-1-phosphate (HK-MTPenyl-1-P), which is then dephosphorylated to form the acireductone 1,2-dihydroxy-3-keto-5-methylthiopentene (DHK-MTPene).
  Evidence for the pathway: by sequence model
